UBE2I
Organism: Homo sapiens
Modification: ubiquitination
Protein name: SUMO-conjugating enzyme UBC9

Substrates and sites (the sources may list a subunit or partner of the modifying enzyme):
1. MITF: Lys308 [SIGNOR; PMID 10673502]